Regulator: HCRTR2
Type: protein
Organism: Homo sapiens
Identifier: O43614
Protein name: Orexin receptor type 2

Targets:
- HCRTR2 up-regulates the activity of GNA11 by binding. PMID 35302493
- HCRTR2 up-regulates the activity of GNA12 by binding. PMID 35302493
- HCRTR2 up-regulates the activity of GNA13 by binding. PMID 31160049, PMID 37742189, PMID 35302493
- HCRTR2 up-regulates the activity of GNA14 by binding. PMID 31160049, PMID 35302493
- HCRTR2 up-regulates the activity of GNA15 by binding. PMID 35302493
- HCRTR2 up-regulates the activity of GNAI1 by binding. PMID 31160049, PMID 35302493
- HCRTR2 up-regulates the activity of GNAI2 by binding. PMID 35302493
- HCRTR2 up-regulates the activity of GNAI3 by binding. PMID 31160049
- HCRTR2 up-regulates the activity of GNAO1 by binding. PMID 31160049, PMID 35302493, PMID 37742189
- HCRTR2 up-regulates the activity of GNAQ by binding. PMID 37742189, PMID 31160049, PMID 35302493
- HCRTR2 up-regulates the activity of GNAZ by binding. PMID 31160049, PMID 35302493